Curated chemical-gene interactions, Comparative Toxicogenomics Database
Organism: Strongyloides stercoralis

Effects on cell and tissue processes:
- delta7-dafachronic acid inhibits the reaction [the compound results in increased positive regulation of dauer larval development], in Tissues (PMID 26727267)
- the compound results in increased positive regulation of dauer larval development, in Tissues (PMID 26727267)

Compound: Ketoconazole (MeSH D007654)
